Published model iCR744: Aromatic Compounds Degradation, Nicotinic acid pathway
Organism: an organism that the file does not name
1 reaction and 1 gene.
The model file names no subsystems; reactions are grouped by the subsystem or pathway that their identifiers have in BiGG, VMH, KEGG or MetaCyc, so a group may be only a fragment of its pathway.

reaction | equation | compartment | EC | gene rule | PMID
Pyrazinamidase | h2o + malm → male + nh4 | cytoplasm | 3.5.1.107 | Rfer_0828 | -